Oritavancin Action Pathway (SMP0125849, PW127420)

Organism: Staphylococcus aureus
Category: Metabolite Pathway / Drug Action

Genes in the diagram
pbp3

Compounds and other labels in the diagram
Peptide; Protein

Description
Oritavancin is an antibacterial agent used to treat acute bacterial skin and skin structure infections caused by susceptible gram-positive bacteria. Oritavancin is indicated for the treatment of adult patients with acute bacterial skin and skin structure (including subcutaneous) infection. It is used for confirmed/suspected infections with designated and susceptible gram-positive organisms. The cell wall is vital for the survival and replication of bacteria, making it a primary target for antibiotic therapy. Oritavancin works against susceptible gram-positive organisms via three separate mechanisms. It binds to the stem peptide of peptidoglycan precursors, inhibiting transglycosylation (polymerization). This process normally occurs during cell wall synthesis. Secondly, oritavancin inhibits crosslinking during bacterial cell wall biosynthesis via binding to cell wall pentaglycyl peptide bridging segments. Finally, this drug also acts by disrupting the bacterial cell membrane, interfering with its integrity, which eventually leads to cell death by various mechanisms.

References
PMID 22431851